A KEGG ortholog group

Pathways:
Virion - Bacteriophage lambda (map03258)

Functional classification:
KEGG Orthology (KO) > Brite Hierarchies > Viral protein families > Viral proteins
Viral proteins > dsDNA viruses (phages) > Escherichia phage

This ortholog is Enterobacteria phage tail assembly protein G.
KEGG ortholog K26970
Symbol: G

References:
Xu J et al. A balanced ratio of proteins from gene G and frameshift-extended gene GT is required for phage lambda tail assembly. J Mol Biol 425:3476-87 (2013) PMID:23851014
